E2F3: pathway-derived functional interactions
Reactome functional interaction network. Organism: Homo sapiens.

- E2F3 acts on [activation, expression control, inhibition] E2F4.
- E2F3 acts on [activation, same complex, shared input] HDAC1, RBBP4.
- E2F3 acts on [activation] MEF2C, PRMT5.
- E2F3 acts on and is inhibited (-) by [activation, inhibition, same complex, shared input] RB1.
- E2F3 acts on and is inhibited (-) by [activation, inhibition] CEBPA, E2F7, RBL1, RBL2, SMARCA2, TRIM28.
- E2F3 inhibits (-) [inhibition, same complex, shared input] SPI1.
- E2F3 inhibits (-) [inhibition] TBP.
- E2F3 is acted on by [activation, same complex, same reaction, shared input] TFDP1.
- E2F3 is acted on by [activation, same reaction, shared input] E2F1.
- E2F3 is acted on by [activation] CCNA2.
- E2F3 is acted on by [expression control] NFYB, POU2F2, SIN3A, TAF1.
- E2F3 is functionally linked, without direction, to [activation, inhibition, same complex, shared input] CDK2, TFDP2.
- E2F3 is functionally linked, without direction, to [activation, inhibition, same reaction] CCND1.
- E2F3 is functionally linked, without direction, to [activation, inhibition] CCND2, CCND3, CCNE1, CDK4, CDK6.
- E2F3 is functionally linked, without direction, to [same complex, same reaction, shared input] SP1.
- E2F3 is functionally linked, without direction, to [same complex, shared input] AATF, DNMT1, ELF1, HDAC3, RYBP, SUV39H1, TFE3, YY1.
- E2F3 is functionally linked, without direction, to [same reaction, shared input] E2F2.
- E2F3 is functionally linked, without direction, to [same reaction] CREBBP, EP300, KAT2B, MAML1, MAML2, MAML3, MYBL2, MYOD1, NOTCH1, RBPJ, SNW1, TP53.
- E2F3 is functionally linked, without direction, to [shared input] GSC.
- E2F3 is inhibited by (-) [inhibition] CCNE2, CDKN1A, CDKN1B, CDKN2A.